(13R)-hydroperoxy-(9Z,11E)-octadecadienoate = (9S)-hydroperoxy-(10E,12Z)-octadecadienoate
Rhea reaction RHEA:51280

Left side:
- (13R)-hydroperoxy-(9Z,11E)-octadecadienoate [13(R)-HPODE(1−)]: CHEBI:133985; formula C18H31O4, charge -1; SMILES CCCCC[C@H](/C=C/C=C\CCCCCCCC(=O)[O-])OO
Right side:
- (9S)-hydroperoxy-(10E,12Z)-octadecadienoate [9(S)-HPODE(1−)]: CHEBI:60955; formula C18H31O4, charge -1; SMILES CCCCC/C=C\C=C\[C@H](CCCCCCCC(=O)[O-])OO
Reaction SMILES (left to right): CCCCC[C@H](/C=C/C=C\CCCCCCCC(=O)[O-])OO>>CCCCC/C=C\C=C\[C@H](CCCCCCCC(=O)[O-])OO
Status: approved, chemically balanced.

Literature: PMID:23233731
